# Respiratory chain complex I (intermediate IV/310kD), mitochondrial

Organism: Homo sapiens
Source: CORUM
Cell line: primary skin fibroblasts; muscle mitochondria from patients
Purification: far western blotting; blue native page
Reference: PMID 12941961

Complex I is the first multiprotein complex of the OXPHOS system and participates in the formation of a proton gradient across the inner mitochondrial membrane coupled to transfer of electrons from NADH to ubiquinone.

Subunits (4):
- MT-ND1 (mitochondrially encoded NADH dehydrogenase 1): NADH-ubiquinone oxidoreductase chain 1
- NDUFA9 (NADH:ubiquinone oxidoreductase subunit A9): NADH dehydrogenase [ubiquinone] 1 alpha subcomplex subunit 9, mitochondrial
- NDUFS2 (NADH:ubiquinone oxidoreductase core subunit S2): NADH dehydrogenase [ubiquinone] iron-sulfur protein 2, mitochondrial
- NDUFS3 (NADH:ubiquinone oxidoreductase core subunit S3): NADH dehydrogenase [ubiquinone] iron-sulfur protein 3, mitochondrial

Synonyms: NADH:ubiquinone oxidoreductase (EC 1.6.5.3) subcomplex IV
Functions: mitochondrial inner membrane; oxidative phosphorylation; aerobic respiration; respiratory electron transport chain; protein-containing complex assembly; proton transmembrane transport
